Pathway figure: Mice assignment in this study.Rapa: Rapamycin; CLP: cecal ligation-and-puncture
Paper: Activation of the Akt/mTOR signaling pathway: a potential response to long-term neuronal loss in the hippocampus after sepsis. Jia-nan Guo, et al. Neural Regen Res. 2017 Nov;12(11):1832-1842. PMC5745837, F1
Automatic matches of the figure's words to Homo sapiens gene names (unchecked): ENG, TRERF1, CASP14, NR4A1
